JAK3 (Janus kinase 3)
Signalling relations curated in SPIKE. Organism: Homo sapiens.

Member of: JAK (family)
Upstream: IL4R activates (+) JAK3 by physical interaction [Murray 2007, PMID 17312100]
Upstream: PTPN6 inhibits (-) JAK3 by dephosphorylation [Migone 1998, PMID 9520455]
Upstream: IL7R activates (+) JAK3 by physical interaction [Musso 1995, PMID 7535338]
Downstream: JAK3 activates (+) FES by phosphorylation [Jiang 2001, PMID 11160325]
Downstream: JAK3 activates (+) IL7R by phosphorylation [Imada 2000, PMID 10781830]
Downstream: JAK3 activates (+) IRS1 by phosphorylation [Yin 1995, PMID 7544789]
Downstream: JAK3 activates (+) SOCS3 by phosphorylation [Cohney 1999, PMID 10373548]
Downstream: JAK3 activates (+) JAK1 by phosphorylation [Zhou 2000, PMID 10825200]
Downstream: JAK3 activates (+) IRS2 by phosphorylation [Johnston 1995, PMID 7499365]
Downstream: JAK3 activates (+) STAT3 by phosphorylation [Zhou 2000, PMID 10825200]
Downstream: JAK3 activates (+) STAT5A by phosphorylation [Pillet 2009, PMID 19414780]
Downstream: JAK3 activates (+) STAM by phosphorylation [Takeshita 1997, PMID 9133424]
Interacts with: KHDRBS1 [PMID 9045636]; PIK3R1 [PMID 7662955]; CXCR4 (IP) [PMID 16189514]; STAM2 (IP) [PMID 16713569]; IL2RB (IP) [PMID 9553136, 16189514]; LCK (IP) [PMID 16189514]; INPP5D [PMID 10875931]; IL4R [PMID 12207328]; IL2RG (IP) [PMID 7973658, 16189514]; SHB [PMID 12200137]; PTK2B [PMID 9512511]; STAT3 (IP) [PMID 16189514]; STAT5A (IP) [PMID 16189514]; STAM (IP) [PMID 9133424, 16189514]; IRS2 [PMID 7499365]; ERBB3 [PMID 16273093]; VIL1 [PMID 1557373]; IRS1 [PMID 7499365]; CD247 (IP) [PMID 11349123, 16189514]